A KEGG ortholog group

Reactions catalysed:
  CMP-N-acetylneuraminate + alpha-N-Acetylneuraminyl-2,3-beta-D-galactosyl-1,3-N-acetyl-D-galactosaminyl-R <=> CMP + alpha-N-Acetylneuraminyl-2,3-beta-D-galactose-1,3-(alpha-N-acetylneuraminyl-2,6)-N-acetyl-D-galactosaminyl-R (R04635)
  CMP-N-acetylneuraminate + Sialyl T antigen <=> CMP + G00027 (R05914)
  CMP-N-acetylneuraminate + GM1b <=> CMP + GD1a (R05959)

Pathways:
  Mucin type O-glycan biosynthesis (map00512)
  Glycosphingolipid biosynthesis - ganglio series (map00604)
  Metabolic pathways (map01100)

Functional classification:
  KEGG Orthology (KO) > Brite Hierarchies > Protein families: metabolism > Glycosyltransferases
  Enzymes > 2. Transferases > 2.4  Glycosyltransferases > 2.4.3  Sialyltransferases > 2.4.3.7  alpha-N-acetylneuraminyl-2,3-beta-galactosyl-1,3-N-acetylgalactosaminide 6-alpha-sialyltransferase
  Glycosyltransferases > Terminal extension > Sialyltransferase
  Glycosyltransferase reactions [br08203.html] > Sialyltransferase reactions

The ortholog described above: N-acetylgalactosaminide alpha-2,6-sialyltransferase (sialyltransferase 7C)
KEGG ortholog K03373
Symbol: ST6GALNAC3
EC: 2.4.3.7

Genes in model organisms:
  Homo sapiens (human): ST6GALNAC3
  Mus musculus (house mouse): St6galnac3
  Rattus norvegicus (rat): St6galnac3
  Danio rerio (zebrafish): st6galnac3

Cross-references:
  GO: 0047290
  CAZy: GT29

References:
  Lee YC et al. Molecular cloning and functional expression of two members of mouse NeuAcalpha2,3Galbeta1,3GalNAc GalNAcalpha2,6-sialyltransferase family, ST6GalNAc  III and IV. J Biol Chem 274:11958-67 (1999) doi:10.1074/jbc.274.17.11958
